# Metastasis
Type: phenotype
Organism: Homo sapiens
Identifier: SIGNOR-PH107

Curated causal relations that act on it:
1. AXL (Tyrosine-protein kinase receptor UFO) up-regulates Metastasis (phenotype) (indirect).
  Evidence (PMID 35022267; Homo sapiens): Gas6 and its main receptor AXL are overexpressed in pancreatic cancer and their expression correlates with poor prognosis.Gas6/AXL signalling in cancer cells is associated with tumour cell proliferation, epithelial mesenchymal transition and metastases.
2. BACH1 (Transcription regulator protein BACH1) up-regulates Metastasis (phenotype) (indirect).
  Evidence (PMID 22875853; Homo sapiens, breast cancer cell): Transcriptional network analysis identifies BACH1 as a master regulator of breast cancer bone metastasis
3. CCL5 (C-C motif chemokine 5) up-regulates Metastasis (phenotype) (indirect).
  Evidence (PMID 38339310; Homo sapiens, pancreatic cancer cell): This suggests CCL5 not only remodels the PDAC TME to benefit tumor cells, but can also enhance the tumor cell's metastatic potential.
4. CCR7 (C-C chemokine receptor type 7) up-regulates Metastasis (phenotype) (indirect).
  Evidence (PMID 18319253; Homo sapiens, MDA-MB-231 cell): Our results indicated that COX-2 and CCR7 were up-regulated in breast cancer and were associated with enhancement of lymph node metastasis.
5. CRABP2 (Cellular retinoic acid-binding protein 2) up-regulates Metastasis (phenotype) (indirect).
  Evidence (PMID 30696915; Homo sapiens, lung cancer cell): Analysis of clinical samples revealed that high CRABP2 levels were correlated with lymph node metastases, poor overall survival, and increased recurrence. Knockdown of Crabp2 decreased migration, invasion, anoikis resistance, and in vivo metastasis.
6. CTNNB1 (Catenin beta-1) up-regulates the activity of Metastasis (phenotype) (indirect).
  Evidence (PMID 17420453; Mus musculus, mammary gland tumor cell line): Overexpression of ERp5 promotes both in vitro migration and invasion and in vivo metastasis of breast cancer cells.
7. CXCL5 (C-X-C motif chemokine 5) up-regulates Metastasis (phenotype) (indirect).
  Evidence (PMID 34237033; Homo sapiens, pancreatic cancer cell): We demonstrate that collagen-induced DDR1 activation in cancer cells is a major stimulus for CXCL5 production, resulting in the recruitment of tumor-associated neutrophils (TANs), the formation of neutrophil extracellular traps (NETs), and subsequent cancer cell invasion and metastasis.
8. CXCL8 (Interleukin-8) up-regulates Metastasis (phenotype) (indirect).
  Evidence (PMID 24041156; Homo sapiens, MDA-MB-231 cell): More recent studies demonstrate that knockdown of CXCR2 or inhibition of CXCR1/2 activity decreases spontaneous metastases in vivo.
9. EZR (Ezrin) up-regulates Metastasis (phenotype) (indirect).
  Evidence (PMID 16488997; Homo sapiens, rhabdomyosarcoma cell): Ezrin is indispensable for Six1-induced metastasis and highly expressed in a panel of representative pediatric cancers.
10. MET (Hepatocyte growth factor receptor) up-regulates Metastasis (phenotype) (indirect).
  Evidence (PMID 22035268; Homo sapiens, prostate cancer cell line): C-Met expression and activation appears to be one of the common mechanisms of resistance to other targeted therapies. Given these multiple roles of c-Met in prostate cancer, several c-Met inhibitors have been developed. Evidence to date suggests that aberrant activation of the HGF/c-Met axis in prostate cancer epithelial cells appears to be a relatively late event in tumor progression. C-Met expression increases in advanced stages of the disease, with the highest expression observed in bone metastases.
11. NFE2L2 (Nuclear factor erythroid 2-related factor 2) up-regulates Metastasis (phenotype) (indirect).
  Evidence (PMID 26194347; Homo sapiens, Hep-G2 cell): Nrf2 was up-regulated in HCC, and expression of Nrf2 was correlated with tumor differentiation, metastasis, and tumor size. Further studies demonstrated that inhibition of Nrf2 expression inhibited proliferation by inducing apoptosis and repressed invasion, and up-regulation of Nrf2 expression resulted in opposite phenotypes.
12. PDIA6 (Protein disulfide-isomerase A6) up-regulates the activity of Metastasis (phenotype) (indirect).
  Evidence (PMID 17420453; Mus musculus, mammary gland tumor cell line): Overexpression of ERp5 promotes both in vitro migration and invasion and in vivo metastasis of breast cancer cells.
13. PTGS2 (Prostaglandin G/H synthase 2) up-regulates Metastasis (phenotype) (indirect).
  Evidence (PMID 18319253; Homo sapiens, MDA-MB-231 cell): Our results indicated that COX-2 and CCR7 were up-regulated in breast cancer and were associated with enhancement of lymph node metastasis.
14. PTTG1 (Securin) up-regulates the activity of Metastasis (phenotype) (indirect).
  Evidence (PMID 22002306; Mus musculus, MCF-7 cell): Overexpressed hPTTG1 promotes breast cancer cell invasion and metastasis by regulating GEF-H1/RhoA signalling
15. SNAI1 (Zinc finger protein SNAI1) up-regulates Metastasis (phenotype) (indirect).
  Evidence (PMID 27239445; Homo sapiens, Hep-G2 cell): We also observed that SNAI1 expression was correlated with distal metastasis, incomplete tumor capsule formation, and histological differentiation in hepatocellular carcinoma (HCC).
16. WASF3 (Actin-binding protein WASF3) up-regulates the activity of Metastasis (phenotype) (indirect).
  Evidence (PMID 17623672; Chlorocebus aethiops): We have also shown that Abl targets and phosphorylates four tyrosine residues in WAVE3 and that the Abl-dependent phosphorylation of WAVE3 is critical for the stimulation of lamellipodia formation and cell migration.
17. GNAI1 (Guanine nucleotide-binding protein G(i) subunit alpha-1) down-regulates Metastasis (phenotype).
  Evidence (PMID 23691483; Homo sapiens, SNU-387 cell): GNAI1 can signifi cantly inhibit the migration and metastasis of HCC cells.
18. SPRY4 (Protein sprouty homolog 4) down-regulates Metastasis (phenotype) (indirect).
  Evidence (PMID 20501643; Homo sapiens, NCI-H157 cell): The reduction of cell mobility and invasion demonstrated with Spry4 expression suggests that Spry4 may act on downstream targets to inhibit metastasis.
19. has-mir-126-3p (microRNA) down-regulates Metastasis (phenotype) (indirect).
  Evidence (PMID 25240815; Homo sapiens): Both gain- of function and loss- of function assays indicate that miR-126-3p suppresses metastasis and angiogenesis in HCC cells.